# ubiquitin-like protein 4
KEGG ortholog K23388
Symbol: UBL4

[Pathways]
- Protein export (map03060)

[Functional classification]
- KEGG Orthology (KO) > Brite Hierarchies > Protein families: genetic information processing > Membrane trafficking
- KEGG Orthology (KO) > Brite Hierarchies > Protein families: genetic information processing > DNA repair and recombination proteins
- Membrane trafficking > Endoplasmic reticulum (ER) - Golgi transport > Retrieval pathways > Golgi to ER traffic proteins (GET)
- DNA repair and recombination proteins > Eukaryotic type > Check point factors > BAG6-UBL4A-GET4 complex

[Genes in model organisms]
- Homo sapiens (human): UBL4B, UBL4A
- Mus musculus (house mouse): Gm44504, Ubl4a, Ubl4b
- Drosophila melanogaster (fruit fly): CG7215
- Saccharomyces cerevisiae (budding yeast): MDY2
- Rattus norvegicus (rat): Ubl4b, Ubl4a
- Danio rerio (zebrafish): ubl4a

[References]
- Toniolo D et al. A "housekeeping" gene on the X chromosome encodes a protein similar to ubiquitin. Proc Natl Acad Sci U S A 85:851-5 (1988) PMID:2829204
- Yang F et al. Ubl4b, an X-derived retrogene, is specifically expressed in post-meiotic germ cells in mammals. Gene Expr Patterns 7:131-6 (2007) doi:10.1016/j.modgep.2006.06.002
